# Primidolol (USAN/INN)
KEGG drug D02389

[Properties]
* Formula: C17H23N3O4
* Exact mass: 333.1689
* Mol weight: 333.38

[Efficacy]
* Anti-anginal, Antiarrhythmic, Antihypertensive, beta1-Adrenergic receptor antagonist

[Targets]
* ADRB1

[Pathways of the targets]
* Calcium signaling pathway (hsa04020)
* Neuroactive ligand-receptor interaction (hsa04080)
* Adrenergic signaling in cardiomyocytes (hsa04261)
* Salivary secretion (hsa04970)

[Class]
* Cardiovascular agent
* DG01466  Adrenergic receptor antagonist
* DG01464  beta-Adrenergic receptor antagonist (Beta blocker)
* DG01653  Antiarrhythmics
* DG01806  Class II antiarrhythmic agent

[Classification]
* Drug groups > Cardiovascular agent > DG01466  Adrenergic receptor antagonist > DG01464  beta-Adrenergic receptor antagonist (Beta blocker)
* Drug groups > Cardiovascular agent > DG01653  Antiarrhythmics > DG01806  Class II antiarrhythmic agent
* Target-based classification of drugs > G Protein-coupled receptors > Rhodopsin family > Adrenaline > ADRB1

[Comment]
* Same as: C11774

[Cross-references]
* CAS: 67227-55-8
* PubChem: 7849448
* ChEBI: 8411
* LigandBox: D02389
* J-GLOBAL: J19.082I
